Vidarabine
KEGG drug group DG00645

Class
- Antiviral
- DG01440  Arabinofuranosyl type antiviral
- DG02840  Anti-herpesvirus agent

Members
- D06298  Vidarabine (JAN)  <JP>
- D00406  Vidarabine (USAN)
- D06299  Vidarabine phosphate (USAN)
- D06300  Vidarabine sodium phosphate (USAN)

Comment
- ATC code: J05AB03 S01AD06
